Pathway figure: CKI members in canonical Wnt signaling
Paper: Potential of casein kinase I in digestive cancer screening. Cristina Modak, et al. World J Gastrointest Oncol. 2009 Oct 15;1(1):26-33. PMC2999098, F3
Automatic matches of the figure's words to Homo sapiens gene names (unchecked): APC, TCF3, FOS, JUN

Caption: CKI members in canonical Wnt signaling. In the absence of Wnt ligand, β-catenin is phosphorylated by GSK3β after priming at S45 by CKIα and becomes degraded. In this state, CKIepsilon phosphorylates APC and stabilizes the β-catenin degradation complex. Upon Wnt ligand binding to its receptor, CKIepsilon is fully activated through dephosphorylation and contributes to the disassembly of the β-catenin degradation complex by phosphorylating Dishevelled (Dvl) and facilitating its interaction with Axin and GSK3β. Therefore, even though CKIα still primes β-catenin at S45, without additional phosphorylation by GSK3β, β-catenin becomes stabilized and accumulates in the cytoplasm. CKIepsilon also promotes β-catenin stability by phosphorylating Tcf3 which competes against GSK3β for β-catenin. Stabilized β-catenin then translocates into the nucleus, where it contributes to activation of Wnt target genes. CKIepsilon also negatively regulates the Wnt pathway by phosphorylating the LRP-co-receptor, which is positively phosphorylated by CKIγ. Since epistasis analysis showed that CKIepsilon-mediated phosphorylation of LRP was downstream of its phosphorylation of Dvl, this is most likely a negative feedback loop to quickly deactivate the pathway after propagation of the signal.
